Proanthocyanidin biosynthesis: steps and enzymes across species

Class: Flavonoid metabolism. Curated in 1 organisms.

Members:
- Leucoanthocyanidin reductase (EC 1.17.1.3), 1 protein: (2R,3S)-catechin + NADP(+) + H2O = (2R,3S,4S)-leucocyanidin + NADPH + H(+)
